Relations of Homo sapiens LINC01411 in Comparative Toxicogenomics Database, through Pathway Commons

LINC01411 is affected by O-methyleugenol [PMID 32234424]; aflatoxin B1 [PMID 30157460]; benzo[a]pyrene [PMID 32234424]; benzo[e]pyrene [PMID 30157460]; methapyrilene [PMID 30157460].